Curated chemical-gene interactions, Comparative Toxicogenomics Database
Organism: Stomoxys calcitrans

Effects on cell and tissue processes:
- the compound results in increased response to odorant, in Arthropod Antennae (PMID 23564737)

Compound: alpha phellandrene (MeSH C005403)
